CCND3: innate immunity interactions
Curated in InnateDB. Organism: Homo sapiens.

- CREB1 interacts with CCND3 (physical association; CCND3 dna). chromatin immunoprecipitation assay, lymphocyte, chronic myeloid leukemia cell line, PMID 18160048
- LYL1 interacts with CCND3 (physical association; CCND3 dna). chromatin immunoprecipitation assay, lymphocyte, chronic myeloid leukemia cell line, PMID 18160048